4-aminobenzoyl-glycyl-prolyl-leucyl-alanine hydroxamic acid
Mus musculus, Comparative Toxicogenomics Database, MeSH C095170

Interactions in context:
- 4-aminobenzoyl-glycyl-prolyl-leucyl-alanine hydroxamic acid inhibits the reaction [Zinc results in increased expression of BDNF mRNA] (PMID 21615740)
- 4-aminobenzoyl-glycyl-prolyl-leucyl-alanine hydroxamic acid inhibits the reaction [Zinc results in increased expression of BDNF protein] (PMID 21615740)
- 4-aminobenzoyl-glycyl-prolyl-leucyl-alanine hydroxamic acid inhibits the reaction [Toluene 2,4-Diisocyanate results in increased expression of ICAM1 mRNA] (PMID 12789230)
- 4-aminobenzoyl-glycyl-prolyl-leucyl-alanine hydroxamic acid inhibits the reaction [Toluene 2,4-Diisocyanate results in increased expression of IL1B mRNA] (PMID 12789230)
- 4-aminobenzoyl-glycyl-prolyl-leucyl-alanine hydroxamic acid inhibits the reaction [Toluene 2,4-Diisocyanate results in increased expression of IL1B protein] (PMID 12789230)
- 4-aminobenzoyl-glycyl-prolyl-leucyl-alanine hydroxamic acid inhibits the reaction [Toluene 2,4-Diisocyanate results in increased expression of IL4 mRNA] (PMID 12789230)
- 4-aminobenzoyl-glycyl-prolyl-leucyl-alanine hydroxamic acid inhibits the reaction [Toluene 2,4-Diisocyanate results in increased expression of IL4 protein] (PMID 12789230)
- 4-aminobenzoyl-glycyl-prolyl-leucyl-alanine hydroxamic acid inhibits the reaction [Toluene 2,4-Diisocyanate results in increased expression of MMP9 mRNA] (PMID 15131573)
- 4-aminobenzoyl-glycyl-prolyl-leucyl-alanine hydroxamic acid inhibits the reaction [Toluene 2,4-Diisocyanate results in increased expression of MMP9 protein] (PMID 15131573)
- 4-aminobenzoyl-glycyl-prolyl-leucyl-alanine hydroxamic acid inhibits the reaction [Zinc results in increased expression of PLAT mRNA] (PMID 21615740)
- 4-aminobenzoyl-glycyl-prolyl-leucyl-alanine hydroxamic acid inhibits the reaction [Zinc results in increased expression of PLAT protein] (PMID 21615740)
- 4-aminobenzoyl-glycyl-prolyl-leucyl-alanine hydroxamic acid inhibits the reaction [Zinc results in increased expression of PLG mRNA] (PMID 21615740)
- 4-aminobenzoyl-glycyl-prolyl-leucyl-alanine hydroxamic acid inhibits the reaction [Zinc results in increased expression of PLG protein] (PMID 21615740)
- 4-aminobenzoyl-glycyl-prolyl-leucyl-alanine hydroxamic acid inhibits the reaction [Toluene 2,4-Diisocyanate results in increased expression of TNF mRNA] (PMID 12789230)
- 4-aminobenzoyl-glycyl-prolyl-leucyl-alanine hydroxamic acid inhibits the reaction [Toluene 2,4-Diisocyanate results in increased expression of TNF protein] (PMID 12789230)
- 4-aminobenzoyl-glycyl-prolyl-leucyl-alanine hydroxamic acid inhibits the reaction [Toluene 2,4-Diisocyanate results in increased expression of VCAM1 mRNA] (PMID 12789230)
